Fisher syndrome
KEGG disease H01689
Also called: Miller Fisher syndrome
Category: Immune system disease; Nervous system disease

Fisher syndrome is a variant of the Guillain- Barre syndrome (GBS) and its classical clinical triad consists of ophthalmoplegia, ataxia, and areflexia. It is a relatively rare neurological disorder, accounting for approximately 5% of acute inflammatory polyneuropathies. This disease is an immune-mediated condition and specific anti-ganglioside antibodies, especially IgG anti-GQ1b antibodies, are found in over 80% of the patients. Campylobacter and Haemophilus influenzae have been reported as infectious agents prior to the onset of Fisher syndrome. It has been reported that the median period required for the disappearance of ataxia was about 1 month, without therapy.

Classification:
Human diseases in ICD-11 classification > 08 Diseases of the nervous system > Disorders of nerve root, plexus or peripheral nerves > Polyneuropathy > 8C01  Inflammatory polyneuropathy

Comment:
See also H01436 Guillain-Barre syndrome

Cross-references:
ICD-11: 8C01.0
MeSH: D019846

References:
Dagklis IE et al. Miller-Fisher Syndrome: Are Anti-GAD Antibodies Implicated in Its Pathophysiology? Case Rep Neurol Med 2016:3431849 (2016) doi:10.1155/2016/3431849
Mori M and Kuwabara S. Fisher syndrome. Curr Treat Options Neurol 13:71-8 (2011) doi:10.1007/s11940-010-0103-8
